SFL2 regulon (part 3 of 3)
Candida albicans SC5314, YEASTRACT+

Systematic name: C5_04830W_A
Product: Sfl2p
Targets: 4508 genes: 214 with DNA binding evidence, 4475 with expression evidence, 181 with both
Sign: positive means that the factor raises the gene's expression

C2_08740W_A, C2_08750W_A, C2_08840W_A, C2_09250W_A, C2_09480W_A, C2_09540W_A, C2_09650W_A, C2_09760W_A, C2_09780C_A, COE1, C2_09810C_A, C2_09820W_A, C2_09830C_A, C2_09860C_A, C2_09870W_A, C2_09970C_A, C2_09980W_A, C2_10010C_A, C2_10050W_A, PPR7, C2_10120W_A, UBP8, ECS1, C2_10160W_A, C2_10200W_A,
MET32, C2_10600W_A, C3_00210C_A, C3_00340W_A, C3_00520W_A, C3_00620C_A, C3_00640W_A, C3_00990C_A, C3_01070C_A, C3_01090W_A, C3_01100W_A, C3_01130C_A, C3_01140W_A, C3_01150C_A, C3_01170W_A, C3_01190C_A, C3_01220W_A, C3_01230C_A, C3_01420C_A, C3_01440C_A, C3_01520C_A, C3_01540W_A, C3_01820W_A, C3_01850W_A, C3_01950C_A,
C3_02040C_A, C3_02190C_A, C3_02210C_A, C3_02270W_A, C3_02330C_A, C3_02340W_A, C3_02410C_A, PET111, YSY6, C3_02620C_A, C3_02690C_A, C3_02750W_A, NSG2, C3_02920W_A, C3_03270W_A, C3_03370C_A, C3_03380W_A, C3_03760W_A, C3_03820C_A, C3_03840C_A, QCR6, C3_04100W_A, C3_04170W_A, C3_04620C_A, C3_04630W_A,
C3_04920C_A, C3_05010C_A, C3_05020W_A, C3_05090C_A, C3_05250C_A, C3_05280C_A, C3_05300C_A, C3_05330C_A, C3_05360C_A, C3_05380W_A, C3_05410W_A, C3_05430W_A, C3_05440C_A, C3_05760W_A, C3_05790C_A, C3_05840W_A, C3_05850W_A, C3_05860C_A, C3_05900W_A, C3_05940C_A, C3_06050C_A, C3_06240C_A, C3_06260C_A, C3_06270C_A, C3_06540C_A,
C3_06600C_A, C3_06730W_A, C3_06740W_A, C3_06800C_A, C3_06860C_A, IML3, C3_06920W_A, C3_06950W_A, C3_06970W_A, C3_07050W_A, C3_07120W_A, C3_07330W_A, C3_07390C_A, C3_07420W_A, C3_07570C_A, C3_07590W_A, C4_00190W_A, C4_00390W_A, C4_00500W_A, C4_00580W_A, C4_00660W_A, C4_00740W_A, C4_00770C_A, C4_00910C_A, C4_00940W_A,
C4_00950C_A, SMF11, C4_01120C_A, C4_01130C_A, C4_01140C_A, C4_01240C_A, C4_01290W_A, C4_01430C_A, C4_01460C_A, C4_01510W_A, C4_01580C_A, C4_01730C_A, C4_01760W_A, C4_01780C_A, C4_01970W_A, C4_01990W_A, GPI14, C4_02110W_A, C4_02150C_A, C4_02200C_A, C4_02330C_A, C4_02420C_A, C4_02450W_A, PRE7, CAC1,
C4_02660W_A, C4_02670W_A, C4_02740W_A, C4_02770C_A, C4_02860W_A, C4_02950C_A, C4_03000C_A, C4_03040W_A, C4_03080W_A, C4_03320W_A, C4_03370C_A, C4_03410W_A, C4_03730C_A, C4_03750C_A, C4_03760W_A, C4_03770W_A, C4_03780C_A, C4_03810W_A, C4_03850W_A, C4_03880W_A, C4_03920W_A, C4_03930C_A, C4_04020C_A, C4_04130W_A, C4_04140W_A,
C4_04160W_A, C4_04300C_A, C4_04440W_A, C4_04490C_A, C4_04760C_A, C4_04950W_A, C4_04970C_A, C4_05160C_A, C4_05220C_A, C4_05310W_A, C4_05330C_A, C4_05340W_A, C4_05390W_A, C4_05440C_A, C4_05860W_A, C4_05890W_A, C4_06420W_A, TCA17, C4_06470W_A, CCJ1, C4_06620C_A, C4_06670W_A, C4_06690C_A, SEM1, C4_07010C_A,
C5_00250C_A, C5_00310C_A, C5_00390C_A, UBC13, C5_00580W_A, C5_00620W_A, C5_00760W_A, C5_00780C_A, C5_00920W_A, C5_01050C_A, C5_01090C_A, C5_01150C_A, C5_01290C_A, C5_01410C_A, C5_01730W_A, C5_02070C_A, C5_02140C_A, C5_02210W_A, C5_02330W_A, C5_02390C_A, C5_02400W_A, C5_02410C_A, C5_02520W_A, C5_02560C_A, C5_02580W_A,
C5_02590C_A, C5_02640W_A, C5_02660C_A, C5_02690W_A, C5_02740W_A, C5_02820C_A, SPT8, C5_02920W_A, C5_02980C_A, C5_02990W_A, SNU66, C5_03040W_A, RUT1, C5_03100C_A, C5_03110C_A, C5_03120W_A, C5_03300C_A, C5_03370C_A, LSM7, C5_03410C_A, C5_03520W_A, C5_03710C_A, C5_03740W_A, C5_03780C_A, C5_03800W_A,
C5_03850W_A, C5_03880C_A, C5_03910C_A, C5_03930C_A, C5_03940C_A, C5_03950W_A, C5_03970W_A, C5_04030W_A, C5_04320C_A, C5_04340W_A, C5_04470C_A, C5_04480C_A, C5_04550W_A, C5_04860C_A, C5_04890C_A, C5_04910W_A, C5_04940W_A, C5_04960W_A, C5_04980W_A, C5_04990W_A, C5_05020C_A, C5_05040W_A, C5_05060C_A, MSS2, C5_05130C_A,
C5_05140W_A, C5_05150C_A, C5_05250C_A, C6_00360C_A, C6_00490W_A, C6_00500C_A, C6_00550W_A, C6_00560W_A, C6_00660C_A, C6_00760W_A, GPX31, C6_00900C_A, C6_00980C_A, C6_01080C_A, C6_01220C_A, C6_01300W_A, C6_01330C_A, C6_01360W_A, C6_01380C_A, C6_01420C_A, C6_01450C_A, C6_01560W_A, C6_01590W_A, C6_01880W_A, C6_01940W_A,
C6_02110W_A, C6_02160W_A, C6_02180W_A, C6_02200C_A, C6_02250W_A, C6_02370C_A, C6_02420W_A, C6_02450W_A, C6_02470W_A, C6_02620C_A, C6_02680W_A, C6_02790C_A, C6_02880W_A, C6_02940C_A, C6_02950C_A, C6_02960W_A, C6_02970C_A, C6_03070C_A, EMF1, C6_03220W_A, C6_03240W_A, C6_03260W_A, C6_03300C_A, C6_03310W_A, C6_03320W_A,
C6_03330C_A, C6_03590C_A, C6_03730C_A, C6_03740W_A, C6_03800C_A, C6_03820C_A, C6_03880W_A, C6_04080W_A, C6_04120C_A, C6_04180W_A, C6_04190C_A, C6_04260C_A, C6_04280W_A, C6_04300W_A, C6_04340W_A, C7_00350C_A, C7_00450C_A, C7_00680W_A, C7_00770W_A, C7_00780W_A, C7_00790W_A, C7_00810W_A, C7_00850W_A, GDA100, C7_00910C_A,
C7_00920C_A, C7_01040C_A, C7_01280C_A, C7_01320W_A, C7_01350C_A, FMP28, QCE1, C7_01390W_A, C7_01400C_A, C7_01430C_A, C7_01440W_A, C7_01500W_A, C7_01510W_A, COE2, C7_01680C_A, C7_01700W_A, C7_01720W_A, C7_01740C_A, C7_02120C_A, C7_02210W_A, C7_02310C_A, C7_02350C_A, C7_02370W_A, C7_02470C_A, C7_02480W_A,
LSM4, C7_02550C_A, C7_02560W_A, C7_02660C_A, EPT1, C7_02930C_A, C7_03000C_A, C7_03030W_A, C7_03280C_A, C7_03350C_A, C7_03370C_A, C7_03380W_A, C7_03460W_A, C7_03500W_A, C7_03560W_A, C7_03590C_A, SDD3, C7_03680W_A, C7_03690W_A, C7_03730C_A, C7_03760W_A, C7_03780C_A, C7_03800W_A, C7_03820C_A, C7_03850W_A,
C7_03880C_A, C7_03970C_A, CAG1, CAK1, CAM1-1, CAS1, CAT1, CBF1, CBP1, CBR1, CCP1, CCS1, CDC10, CDC28, CDC3, CDC37, CDC53, CDC6, CDC68, CDC7, CDR11, CEK1, CEK2, CGR1, CHO2,
CHS7, CIP1, CIRT4B, CKA2, CKS1, CNB1, COI1, COQ4, COX19, COX5, COX6, CPA1, CPA2, CRG1, CRM1, CRP1, CR_00010C_A, CR_00310C_A, CR_00430C_A, CR_00600C_A, VHR1, CR_00710C_A, CR_00820C_A, CR_00990W_A, PRP40,
CR_01070W_A, CR_01080W_A, CR_01100C_A, CR_01180W_A, CR_01220W_A, CR_01280C_A, CR_01350C_A, NNF1, GPI15, CR_01550C_A, CR_01560W_A, CR_01570W_A, CR_01720W_A, CR_02060W_A, CR_02270C_A, CR_02410W_A, CR_02500W_A, CR_02620C_A, CR_02630C_A, CR_02690W_A, CR_02700W_A, CR_02780W_A, CR_02800C_A, CR_02890C_A, MRP21,
CR_02960W_A, CR_03120W_A, CR_03130W_A, CR_03160W_A, CR_03240C_A, CR_03360W_A, CR_03430W_A, CR_03640C_A, CR_03860C_A, CR_03950W_A, CR_04020C_A, CR_04280C_A, CR_04370W_A, CR_04410W_A, CR_04580W_A, CR_04710W_A, CR_04750W_A, CR_04760C_A, CR_04820W_A, CR_04850C_A, CR_04880W_A, CR_05130C_A, CR_05140W_A, CR_05150W_A, CR_05200C_A,
CR_05330W_A, CR_05440W_A, CR_05480W_A, CR_05800C_A, VPS75, CR_05960W_A, CR_06190C_A, CR_06330C_A, CR_06430W_A, CR_06530W_A, YBH3, CR_06570C_A, CR_06620W_A, CR_06650C_A, CR_06780W_A, CR_06930W_A, ORC5, CR_06970C_A, CR_06980W_A, CR_07110C_A, CR_07220C_A, CR_07230W_A, SMB1, CR_07570W_A, CR_07640C_A,
CR_07660C_A, CR_07680C_A, CR_07780W_A, CR_07830C_A, CR_08190W_A, CR_08270W_A, CR_08420W_A, CR_08520C_A, UBC9, CR_08610W_A, CR_08880C_A, CR_08920W_A, CR_08930C_A, CR_09010C_A, CR_09070C_A, CR_09090C_A, CR_09100C_A, CR_09110C_A, CR_09150W_A, CR_09240C_A, CR_09460C_A, PRP4, CR_09490W_A, CR_09500C_A, CR_09510C_A,
CR_09530C_A, CR_09570W_A, CR_09580C_A, CR_09590W_A, CR_09610C_A, CR_09620C_A, CR_09660W_A, CR_09670C_A, CR_09700W_A, CR_09750C_A, CR_09810W_A, CR_09840C_A, CR_09930W_A, CR_09940W_A, CR_10000C_A, CR_10060W_A, CR_10120C_A, CR_10130W_A, CR_10190C_A, CR_10280W_A, CR_10390W_A, CR_10430C_A, CSI2, CSO99, CSP1,
CSP37, CTA24, CTA6, CTF8, CTM1, CTN1, CTN3, CTP1, CWC22, CWH8, CYB2, CYB5, CYC1, DAD1, DAG7, DAK2, DAP1, DBF2, DBP5, DCG1, DFR1, DIT1, DIT2, DNM1, DPM1,
DPP3, DQD1, DRE2, DSE1, DSL1, EAF3, ECM1, ECM25, EHD3, ELA1, EMP70, END3, ENP1, ERD1, ERG11, ERG20, ERG251, ERG27, ERG28, ERG3, ERG6, ERG9, ERO1, ERV29, EXG2,
EXM2, EXO84, FAA21, FAR1, FCR1, FDH1, FEN12, FGR39, FGR42, FGR43, FGR47, FMP45, FOX2, FOX3, FTH1, FTH2, FUN31, FUR1, FUS1, FYV5, GAL1, GAL10, GAL102, GAL7, GCA2,
GCN2, GCV1, GCV3, GEF2, GFA1, GIM5, GIR2, GLC3, GLO1, GLX3, GPA2, GPH1, GPI1, GPI13, GPI19, GPI7, GPM2, GPX2, GPX3, GRE2, GRE3, GRX3, GSG1, GST2, GST3,
GTR1, GUP1, GVP36, GYP7, HAC1, HAP3, HAP31, HAP41, HBR2, HCH1, HEM14, HEM3, HEM4, HFL1, HGC1, HGT1, HGT12, HGT17, HGT2, HGT6, HGT9, HHT1, HIS7, HMS1, HNT1,
HOC1, HOM6, HOS3, HPD1, HRR25, HSM3, HSP21, HSP30, HSP60, HSP70, HSP78, HWP2, IDI1, IDP2, IFA21, IFD6, IFE2, IFG3, IFI3, IFK2, IFR1, IFR2, IHD2, ILV6, IMG2,
INO4, IPK1, IPL1, ISA1, ISA2, ITR1, JAB1, JEN2, KCS1, KNS1, KRE1, KRE6, KRR1, KTR4, LAC1, LAP3, LEA1, LEU42, LHP1, LPG20, LSP1, LTP1, LYS1, MAD2, MAM33,
MCI4, MCU1, MDH1, MDL1, MDM34, MDR1, MEC3, MED1, MED10, MED11, MED14, MED20, MED22, MED5, MED7, MET18, MET28, MGE1, MIM1, MMS21, MNN1, MNN11, MNN22, MNN23, MNN26,
MNN4, MNT4, MODF, MOH1, C5_01700W_A, MRP7, MRPL3, MRPL6, MRT4, MSI3, MSN4, MSS4, MTLA1, MTLALPHA1, MTLALPHA2, MTW1, MVB12, NAP1, NAT4, NBP2, NCE4, NIF3, NMT1, NTH1, NUO1,
NUP60, NUP84, OBPALPHA, OCH1, OFD1, OGG1, ORF298, OSM2, OXR1, OYE22, PAM17, PAN6, PCD1, PCK1, PET100, PEX11, PEX12, PEX14, PEX17, PEX6, PGA13, PGM2, PHB2, PLC1, PMM1,
PMT5, PNC1, POL32, PPT1, PPZ1, PRA1, PRE10, PRE3, PRE8, PRM9, PRN2, PRO2, PRP45, PRS, PSA2, PSD2, PSF1, PSF2, PSF3, PST1, PSY2, PUP2, PUP3, PXA1, PYC2,
QCR7, RAD59, RAD9, RAM1, RAV2, RAX2, RBK1, RBP1, RFC3, RCY1, RDI1, REI1, REX2, REX3, RFC5, RFC52, RGT1, RHD1, RHO3, RIB3, RIB4, RIC1, RIM20, RME1, RMP1,
RMS1, RNR22, ROB1, ROT1, RPB11, RPB4, RPC19, RPD3, RPL20B, RPL24A, RPL35, RPM2, RPN1, RPN6, RPP1, RPS23A, RPS3, RRP8, RTA4, RTF1, RVS162, SAC1, SAM50, SAM51, SAR1,
SBA1, SBP1, SCO1, SCP1, SDH2, SEC18, SEC2, SEC22, SEC5, SEN15, SES1, SFC1, SFH5, SFT2, SGA1, SHA3, SIS1, SKP1, SLC1, SLD1, SMC2, SMD2, SMD3, SMI1B, SMP3,
SNF4, SNL1, SNP3, SNT1, SNU114, SNX4, SNZ1, SOD1, SPC2, SPE1, SPE2, SRB8, SSH1, SSN8, SSR1, SSU81, STE11, STE18, STI1, STP4, SUI1, SUT1, SWD3, SYS3, TAF19,
TBP1, TEA1, TEP1, TFB3, TFC4, TGL99, THI13, THR1, TIF5, TIM10, TIM12, TIM17, TIM21, TIM23, TIP20, TLG2, TLO1, TLO7, TOA2, TOM22, TOM70, TPD3, TPM2, TPS1, TRM1,
TRM12, TRP3, TRR1, TRX1, TRX2, TRY4, TYE7, UAP1, UBC4, UBC8, UBI4, UBP1, UCF1, UGA33, UGA6, ULP2, URA4, URA5, UTR2, VAS1, VMA10, VMA13, VMA22, VMA4, VMA5,
VMA8, VPH2, VPS20, VPS22, VRG4, VTI1, XKS1, XOG1, YAK1, YCF1, YCG1, YHB1, YHB5, YIM1, YKE2, YKT6, YPS7, YPT31, YRB1, YSA1, ZCF24, ZCF31, ZCF4, ZCF8, ZFU2,
ZRT101, ZRT2, ZWF1

RNA-seq analysis - WT vs TF Deletion (indirect evidence; PMID 28787458). Strain SN152. Condition: Cells were spotted or spread on YPD medium plates and cultured at 37°C in 5% CO2. Transcription factor gene deletion. Genes negatively regulated (1682):
AAT1, AAT22, ABG1, ACB1, ACP12, ADH2, ADH5, AGE3, AGO1, AHA1, AHP1, AHP2, ALD5, ALD6, ALG11, ALG6, ALI1, ALK8, ALR1, ALS2, ALT1, AMO1, AMO2, AMS1, AOX1,
APA2, APL5, APM4, APN1, APN2, AQY1, ARA1, ARC18, ARC19, ARC35, ARE2, ARF3, ARG1, ARG2, ARG3, ARG5,6, ARG8, ARG83, ARO10, ARO9, ARP8, ARP9, ARR3, ASF1, ASG1,
ASR2, ASR3, ATG9, ATM1, ATO2, ATO5, ATP20, ATP3, ATP7, ATX1, AUR1, AUT7, AXL1, AYR2, BET4, BIO32, BLP1, BMT1, BMT4, BMT9, BPH1, BTS1, BUB3, BUD16, BUD2,
BUD31, BUD7, BUL1, BUL4, BZZ1, C1_00190C_A, C1_00200C_A, NAA25, C1_00410C_A, C1_00450C_A, C1_00460W_A, C1_00580W_A, C1_00700W_A, C1_00760W_A, C1_00790W_A, C1_00810W_A, C1_00860W_A, GEM1, C1_01090C_A, GAC1, C1_01300W_A, C1_01610C_A, C1_01620C_A, C1_01630W_A, C1_01680C_A,
C1_01710W_A, C1_01820C_A, C1_01840C_A, C1_01930W_A, C1_01940C_A, C1_01950C_A, C1_02040C_A, C1_02060W_A, ATG5, C1_02220C_A, C1_02270C_A, C1_02290C_A, C1_02310C_A, C1_02320C_A, C1_02330C_A, C1_02380C_A, C1_02410C_A, C1_02440C_A, C1_02450C_A, C1_02470W_A, C1_02490C_A, C1_02500W_A, C1_02510W_A, C1_02650W_A, C1_02770W_A,
C1_02780W_A, C1_02800W_A, C1_03120W_A, C1_03150C_A, C1_03240W_A, C1_03270W_A, C1_03620C_A, C1_03720C_A, C1_03750W_A, C1_03790C_A, C1_03910C_A, C1_03940W_A, C1_03950C_A, C1_03960C_A, C1_03990W_A, IFD1, C1_04030W_A, C1_04090C_A, C1_04110W_A, C1_04120C_A, C1_04150C_A, C1_04160C_A, BST1, C1_04200C_A, RPN13,
C1_04280C_A, C1_04340C_A, C1_04370C_A, C1_04460C_A, C1_04470C_A, C1_04560W_A, C1_04580C_A, C1_04700C_A, C1_04720W_A, C1_04910C_A, C1_04930C_A, C1_04960C_A, C1_04970W_A, C1_05010C_A, C1_05160C_A, C1_05230W_A, C1_05370C_A, C1_05440C_A, C1_05450W_A, C1_05490C_A, C1_05540C_A, C1_05800C_A, C1_05950C_A, C1_05990C_A, C1_06030C_A,
C1_06070W_A, C1_06120C_A, C1_06350W_A, C1_06360W_A, C1_06390W_A, C1_06410W_A, C1_06440C_A, NAA20, C1_06660W_A, C1_06720C_A, C1_06800W_A, C1_07060C_A, RTT102, C1_07100C_A, C1_07160C_A, C1_07220W_A, C1_07280C_A, C1_07400C_A, C1_07450W_A, C1_07480C_A, C1_07510W_A, C1_07570C_A, C1_07590C_A, C1_07610C_A, C1_07630W_A,
C1_07690C_A, C1_07780W_A, ECO1, C1_07840W_A, C1_07950C_A, C1_07960W_A, C1_08080C_A, C1_08340C_A, C1_08470W_A, C1_08610C_A, C1_08680C_A, C1_08690W_A, C1_08730W_A, C1_08840W_A, C1_08890C_A, C1_08970W_A, C1_09000W_A, C1_09020W_A, C1_09040C_A, C1_09060C_A, C1_09070W_A, C1_09110W_A, C1_09310C_A, C1_09330W_A, C1_09340C_A,
C1_09390W_A, C1_09520C_A, C1_09550W_A, C1_09620C_A, C1_09650W_A, C1_09770W_A, CUB1, C1_09980C_A, HNV1, C1_10060C_A, C1_10080W_A, C1_10140C_A, C1_10170W_A, C1_10280C_A, C1_10310W_A, C1_10320W_A, C1_10330C_A, C1_10340W_A, C1_10360C_A, C1_10520W_A, C1_10560C_A, C1_10730W_A, C1_11000C_A, C1_11100W_A, C1_11110C_A,
C1_11150W_A, C1_11320C_A, C1_11410C_A, C1_11510C_A, C1_11580W_A, C1_11670W_A, C1_11760C_A, C1_11800C_A, C1_11850W_A, C1_11880W_A, C1_11890W_A, C1_11910W_A, C1_11950W_A, C1_12000C_A, C1_12140W_A, C1_12150C_A, C1_12170C_A, C1_12240C_A, C1_12280C_A, C1_12370W_A, C1_12400C_A, C1_12480W_A, C1_12530C_A, C1_12540W_A, C1_12580W_A,
C1_12610W_A, C1_12630C_A, C1_12640W_A, MMS2, C1_12660W_A, C1_12690C_A, C1_12700W_A, C1_12710C_A, C1_12740W_A, C1_12760W_A, C1_12820C_A, C1_12830C_A, C1_12840W_A, C1_12880C_A, C1_12920C_A, C1_12930C_A, C1_13000W_A, C1_13190W_A, C1_13240W_A, C1_13260W_A, C1_13270W_A, C1_13280C_A, C1_13290W_A, C1_13330C_A, C1_13370W_A,
C1_13430C_A, C1_13490C_A, C1_13600W_A, C1_13650C_A, C1_13690C_A, C1_13770C_A, C1_13790C_A, C1_14030W_A, C1_14060W_A, C1_14090W_A, C1_14190C_A, C1_14530W_A, C2_00420W_A, C2_00600C_A, C2_00740C_A, C2_00760C_A, C2_00770W_A, C2_00860C_A, C2_00870W_A, C2_00880W_A, C2_00920W_A, C2_01040W_A, C2_01160W_A, C2_01190C_A, C2_01230W_A,
RPN9, C2_01340W_A, C2_01440C_A, C2_01450C_A, C2_01570W_A, C2_01660C_A, C2_01720C_A, C2_01730W_A, C2_01740C_A, C2_01750C_A, C2_01760C_A, C2_01820C_A, C2_01860C_A, C2_01900C_A, C2_01910W_A, C2_01920C_A, C2_01930C_A, C2_02090W_A, C2_02110C_A, C2_02120W_A, C2_02150C_A, ZRT3, ZRC1, C2_02270C_A, C2_02280W_A,
C2_02290C_A, C2_02310W_A, C2_02330W_A, C2_02410W_A, C2_02700C_A, C2_02840C_A, ERI1, C2_03110W_A, C2_03170W_A, C2_03260W_A, C2_03290W_A, MNN42, C2_03890W_A, C2_03950W_A, C2_04000C_A, C2_04100W_A, C2_04110W_A, RIM111, C2_04320W_A, C2_04330C_A, TIF33, C2_04380C_A, C2_04480W_A, C2_04490W_A, C2_04620W_A,
C2_04700C_A, C2_04730W_A, C2_04750W_A, C2_04770W_A, C2_04780W_A, C2_04820W_A, C2_04830W_A, C2_04960C_A, C2_04990W_A, C2_05020W_A, C2_05290C_A, C2_05300C_A, C2_05350C_A, C2_05400W_A, ECS2, C2_05570C_A, C2_05850C_A, C2_05870W_A, C2_05990C_A, C2_06030W_A, C2_06140C_A, C2_06260W_A, C2_06410W_A, C2_06530W_A, C2_06570C_A,
SKY2, C2_06610C_A, C2_06620W_A, C2_06650C_A, C2_06710W_A, C2_06750C_A, C2_06770W_A, C2_06790W_A, C2_06850W_A, C2_06890C_A, ZTA1, C2_07080C_A, C2_07140W_A, C2_07220W_A, C2_07510W_A, C2_07630C_A, C2_07640W_A, C2_07800W_A, C2_07810W_A, C2_07860W_A, C2_07870C_A, C2_08100W_A, C2_08160C_A, C2_08170W_A, C2_08200W_A,
C2_08260W_A, C2_08330W_A, C2_08390W_A, C2_08460C_A, C2_08510W_A, C2_08540C_A, C2_08620W_A, C2_08630C_A, C2_08650W_A, C2_08690C_A, C2_08700C_A, C2_08720W_A, C2_08740W_A, C2_08750W_A, FPK1, RPN12, C2_09030W_A, C2_09040W_A, C2_09050C_A, C2_09070C_A, C2_09180W_A, C2_09480W_A, C2_09550C_A, C2_09560C_A, C2_09590C_A,
C2_09650W_A, C2_09670C_A, C2_09760W_A, COE1, C2_09810C_A, C2_09820W_A, C2_09830C_A, C2_09870W_A, C2_09960W_A, C2_09970C_A, C2_09980W_A, C2_10050W_A, C2_10060C_A, C2_10070W_A, C2_10120W_A, UBP8, ECS1, C2_10160W_A, C2_10170C_A, C2_10200W_A, C2_10300C_A, C2_10600W_A, C3_00210C_A, C3_00340W_A, C3_00610W_A,
C3_00620C_A, C3_00640W_A, C3_00950C_A, C3_01060W_A, C3_01070C_A, C3_01090W_A, C3_01100W_A, C3_01130C_A, C3_01140W_A, C3_01150C_A, C3_01170W_A, C3_01190C_A, C3_01220W_A, C3_01230C_A, C3_01280W_A, C3_01420C_A, C3_01440C_A, C3_01540W_A, C3_01620W_A, C3_01820W_A, C3_01850W_A, C3_01950C_A, C3_02060W_A, C3_02140C_A, C3_02210C_A,
C3_02270W_A, C3_02340W_A, C3_02360C_A, C3_02410C_A, PET111, YSY6, C3_02620C_A, C3_02690C_A, C3_02750W_A, NSG2, C3_02920W_A, C3_03080W_A, C3_03270W_A, C3_03370C_A, C3_03380W_A, C3_03410C_A, C3_03430C_A, C3_03510C_A, C3_03740W_A, C3_03760W_A, C3_03820C_A, C3_03840C_A, C3_04100W_A, C3_04170W_A, C3_04190W_A,
C3_04330C_A, C3_04420W_A, C3_04620C_A, C3_04630W_A, C3_04650W_A, C3_04840C_A, C3_04920C_A, C3_04970C_A, C3_05090C_A, C3_05250C_A, C3_05280C_A, C3_05300C_A, C3_05330C_A, C3_05360C_A, C3_05410W_A, RTK1, C3_05440C_A, C3_05450C_A, C3_05460W_A, C3_05750C_A, C3_05760W_A, C3_05790C_A, C3_05840W_A, C3_05850W_A, C3_05900W_A,
C3_05940C_A, C3_06040W_A, C3_06050C_A, C3_06290W_A, C3_06530W_A, C3_06540C_A, C3_06600C_A, C3_06670C_A, C3_06680C_A, C3_06730W_A, C3_06740W_A, C3_06760W_A, C3_06800C_A, C3_06810W_A, C3_06860C_A, IML3, C3_06920W_A, C3_06950W_A, C3_06970W_A, C3_07050W_A, C3_07070C_A, C3_07120W_A, C3_07130W_A, C3_07170C_A, C3_07330W_A,
C3_07390C_A, C3_07420W_A, C3_07570C_A, C3_07590W_A, C3_07840C_A, C4_00190W_A, C4_00320C_A, C4_00390W_A, C4_00500W_A, MMM1, C4_00580W_A, C4_00660W_A, C4_00740W_A, C4_00770C_A, YPP1, C4_00800W_A, C4_00950C_A, SMF11, C4_01090C_A, C4_01120C_A, C4_01140C_A, C4_01280C_A, C4_01290W_A, C4_01300W_A, C4_01310W_A,
C4_01430C_A, C4_01460C_A, C4_01510W_A, C4_01580C_A, TAP42, C4_01730C_A, C4_01760W_A, C4_01780C_A, ATG11, C4_01970W_A, C4_02110W_A, C4_02150C_A, C4_02190C_A, C4_02200C_A, C4_02210W_A, C4_02330C_A, C4_02340W_A, C4_02420C_A, C4_02450W_A, C4_02460W_A, PRE7, C4_02510W_A, CAC1, C4_02660W_A, C4_02670W_A,
C4_02700W_A, C4_02740W_A, C4_02770C_A, C4_02860W_A, C4_02930W_A, C4_02950C_A, C4_03000C_A, C4_03050C_A, C4_03090W_A, C4_03310C_A, C4_03320W_A, C4_03370C_A, C4_03410W_A, C4_03600C_A, C4_03710C_A, C4_03770W_A, C4_03780C_A, C4_03810W_A, C4_03870C_A, C4_03920W_A, C4_03930C_A, C4_04090C_A, C4_04130W_A, C4_04140W_A, C4_04160W_A,
C4_04180C_A, C4_04190C_A, C4_04200C_A, C4_04280C_A, C4_04300C_A, C4_04440W_A, C4_04970C_A, C4_05160C_A, PIS1, C4_05220C_A, C4_05310W_A, C4_05380C_A, C4_05390W_A, C4_05400C_A, C4_05440C_A, C4_05800C_A, C4_05810W_A, C4_05820W_A, C4_05860W_A, C4_05870C_A, C4_05890W_A, C4_06420W_A, C4_06440C_A, TCA17, C4_06470W_A,
CCJ1, C4_06620C_A, C4_06650W_A, C4_06670W_A, C4_06690C_A, C4_06730C_A, C4_06840W_A, SEM1, C4_07010C_A, C5_00090C_A, C5_00100C_A, C5_00140C_A, C5_00390C_A, UBC13, C5_00580W_A, C5_00600C_A, C5_00620W_A, C5_00750C_A, C5_00760W_A, C5_00780C_A, C5_00920W_A, C5_01000C_A, C5_01050C_A, C5_01090C_A, C5_01200W_A,
C5_01230C_A, C5_01260W_A, C5_01290C_A, C5_01300C_A, C5_01410C_A, C5_01420W_A, C5_01440C_A, C5_01590W_A, C5_01980C_A, C5_02110W_A, C5_02140C_A, C5_02210W_A, C5_02220C_A, C5_02280C_A, C5_02330W_A, C5_02390C_A, C5_02400W_A, C5_02450W_A, C5_02520W_A, C5_02560C_A, C5_02580W_A, C5_02590C_A, C5_02690W_A, C5_02740W_A, C5_02820C_A,
C5_02830W_A, SPT8, C5_02920W_A, C5_02980C_A, C5_02990W_A, SNU66, C5_03100C_A, C5_03110C_A, C5_03120W_A, C5_03300C_A, LSM7, C5_03510C_A, C5_03690W_A, C5_03740W_A, C5_03800W_A, C5_03840W_A, C5_03850W_A, C5_03870C_A, C5_03910C_A, C5_03930C_A, C5_03970W_A, C5_04010C_A, C5_04030W_A, C5_04150C_A, C5_04180W_A,
C5_04290C_A, C5_04310W_A, C5_04320C_A, C5_04470C_A, C5_04480C_A, C5_04530W_A, C5_04540C_A, C5_04550W_A, C5_04610W_A, C5_04860C_A, C5_04890C_A, C5_04910W_A, C5_04940W_A, C5_04950C_A, C5_04960W_A, C5_04980W_A, C5_04990W_A, C5_05020C_A, C5_05060C_A, C5_05130C_A, C5_05140W_A, C6_00360C_A, C6_00490W_A, C6_00500C_A, C6_00550W_A,
C6_00560W_A, C6_00660C_A, C6_00700C_A, C6_00760W_A, AIP5, C6_00930C_A, C6_00980C_A, C6_01020W_A, C6_01080C_A, C6_01120C_A, C6_01130W_A, C6_01220C_A, C6_01300W_A, C6_01360W_A, C6_01370W_A, C6_01380C_A, C6_01420C_A, C6_01450C_A, C6_01560W_A, C6_01880W_A, C6_01940W_A, C6_02030C_A, C6_02160W_A, C6_02180W_A, C6_02200C_A,
C6_02210W_A, C6_02370C_A, C6_02410W_A, C6_02420W_A, C6_02450W_A, C6_02470W_A, C6_02530C_A, C6_02540C_A, C6_02620C_A, C6_02660C_A, C6_02680W_A, C6_02720C_A, C6_02790C_A, C6_02940C_A, C6_02950C_A, C6_02960W_A, C6_02970C_A, C6_02980C_A, C6_03050C_A, C6_03070C_A, EMF1, C6_03210C_A, C6_03240W_A, C6_03260W_A, C6_03300C_A,
C6_03320W_A, C6_03330C_A, C6_03370W_A, C6_03420W_A, CCZ1, C6_03590C_A, C6_03780C_A, C6_03800C_A, C6_03820C_A, C6_03880W_A, C6_04080W_A, C6_04110W_A, C6_04180W_A, C6_04260C_A, C6_04280W_A, C6_04300W_A, C6_04340W_A, C7_00300W_A, C7_00350C_A, C7_00460W_A, C7_00580C_A, C7_00680W_A, C7_00760C_A, C7_00770W_A, C7_00790W_A,
C7_00810W_A, C7_00850W_A, GDA100, C7_00880C_A, C7_00920C_A, C7_01160C_A, C7_01320W_A, C7_01350C_A, FMP28, QCE1, C7_01390W_A, C7_01430C_A, C7_01440W_A, C7_01480W_A, C7_01500W_A, C7_01510W_A, COE2, C7_01680C_A, C7_01690W_A, C7_01700W_A, C7_01710W_A, C7_01720W_A, C7_01930C_A, C7_02080W_A, C7_02120C_A,
C7_02210W_A, C7_02310C_A, C7_02370W_A, C7_02470C_A, LSM4, C7_02520W_A, C7_02550C_A, C7_02560W_A, C7_02660C_A, C7_02670W_A, EPT1, C7_02920W_A, C7_02930C_A, C7_03000C_A, C7_03030W_A, C7_03140W_A, C7_03240W_A, C7_03260C_A, C7_03280C_A, C7_03310W_A, C7_03370C_A, C7_03380W_A, C7_03460W_A, C7_03470W_A, C7_03500W_A,
C7_03560W_A, C7_03580C_A, C7_03650W_A, C7_03680W_A, C7_03690W_A, C7_03730C_A, C7_03760W_A, C7_03780C_A, C7_03800W_A, C7_03820C_A, C7_03850W_A, C7_03860W_A, C7_03880C_A, C7_03970C_A, CAK1, CAP1, CAS1, CAT1, CAT2, CBP1, CBR1, CCC2, CCE1, CCP1, CDC28,
CDC3, CDC37, CDC6, CDC68, CDR11, CDR4, CEK1, CEK2, CFL11, CGR1, CHO2, CHS7, CIP1, CIRT4B, CKA2, CMK1, CM_00340W, CNB1, COB, COI1, COQ4, COX13, COX17, COX19, COX5,
COX6, CPA1, CPA2, CPR3, CRG1, CRM1, CRP1, CR_00010C_A, CR_00220W_A, CR_00290W_A, CR_00310C_A, CR_00430C_A, CR_00470W_A, CR_00570W_A, CR_00600C_A, CR_00870C_A, CR_00880W_A, CR_00990W_A, PRP40, CR_01080W_A, CR_01090W_A, CR_01100C_A, CR_01180W_A, CR_01220W_A, CR_01260W_A,
CR_01280C_A, CR_01350C_A, GPI15, CR_01550C_A, CR_01560W_A, CR_01720W_A, CR_02270C_A, CR_02380C_A, CR_02500W_A, CR_02570C_A, CR_02620C_A, CR_02630C_A, CR_02690W_A, CR_02700W_A, CR_02780W_A, CR_02800C_A, CR_02880W_A, CR_02890C_A, MRP21, CR_02960W_A, CR_03000C_A, CR_03120W_A, CR_03240C_A, CR_03430W_A, CR_03460W_A,
CR_03470W_A, CR_03580C_A, CR_03640C_A, CR_03690W_A, CR_03860C_A, CR_03950W_A, CR_04280C_A, CR_04310C_A, CR_04370W_A, CR_04410W_A, CR_04710W_A, CR_04730W_A, CR_04760C_A, CR_04820W_A, CR_04850C_A, CR_04860C_A, CR_04880W_A, CR_05030W_A, CR_05130C_A, CR_05140W_A, CR_05150W_A, CR_05200C_A, CR_05310W_A, CR_05330W_A, CR_05440W_A,
CR_05480W_A, CR_05640C_A, CR_05750W_A, CR_05770W_A, VPS75, CR_05910W_A, CR_05960W_A, CR_05980W_A, CR_06190C_A, CR_06330C_A, CR_06430W_A, CR_06500C_A, CR_06530W_A, YBH3, CR_06570C_A, CR_06620W_A, ICE2, CR_06650C_A, CR_06690C_A, CR_06770C_A, CR_06780W_A, CR_06920W_A, CR_06930W_A, ORC5, CR_06970C_A,
CR_06980W_A, CR_07110C_A, CR_07140C_A, CR_07350W_A, CR_07370W_A, SMB1, CR_07570W_A, CR_07660C_A, CR_07780W_A, CR_07830C_A, CR_07840C_A, CR_08350W_A, CR_08420W_A, CR_08610W_A, CR_08880C_A, CR_08920W_A, CR_08930C_A, CR_09060W_A, CR_09070C_A, CR_09100C_A, CR_09110C_A, CR_09140C_A, CR_09150W_A, CR_09190C_A, CR_09240C_A,
CR_09350C_A, CR_09460C_A, PRP4, CR_09490W_A, CR_09500C_A, CR_09510C_A, CR_09560C_A, CR_09570W_A, CR_09580C_A, CR_09590W_A, CR_09610C_A, CR_09620C_A, CR_09660W_A, CR_09670C_A, CR_09700W_A, CR_09750C_A, CR_09810W_A, CR_09840C_A, GNP2, CR_09930W_A, CR_09940W_A, CR_10000C_A, CR_10120C_A, CR_10130W_A, CR_10190C_A,
CR_10280W_A, CR_10390W_A, CR_10420W_A, CR_10430C_A, CSA1, CSH1, CSI2, CSO99, CSP37, CTF8, CTM1, CTN1, CTN3, CWH8, CYB2, CYB5, CYP1, DAD1, DAG7, DAK2, DAO1, DAP1, DBF2, DBP5, DCG1,
DDR48, DFR1, DIE2, DIT1, DOS2, DOT5, DPM1, DPM3, DPP3, DQD1, DRE2, DSL1, EAF3, ECM1, EGD1, EIF4E, ELC1, EMP70, END3, ERD1, ERG11, ERG20, ERG25, ERG251, ERG27,
ERG28, ERG3, ERG4, ERG6, ERG9, ERO1, ERV29, ERV46, EXO70, EXO84, FAA2, FAA2-1, FAA21, FAA4, FAB1, FAD1, FAD2, FBP1, FCA1, FCR1, FDH1, FEN1, FEN12, FESUR1, FGR14,
FGR22, FGR38, FGR39, FGR42, FGR47, FGR51, FMP45, FOX2, FOX3, FPG1, FRE10, FRE9, FRP1, FRP2, FTH1, FTH2, FTR1, FUN31, GAC2, GAD1, GAL1, GAL10, GAL102, GAL7, GCA1,
GCA2, GCN2, GCS1, GCV1, GCV3, GDB1, GDH2, GEA2, GEF2, GIG1, GIM5, GIR2, GIT1, GIT3, GLC3, GLG2, GLK1, GLK4, GLO1, GLO2, GLX3, GLY1, GPH1, GPI1, GPI19,
GPM2, GPX3, GRE2, GRE3, GRP2, GSG1, GST2, GST3, GSY1, GTR1, GTT11, GUP1, GVP36, GYP7, GYP8, HAC1, HAK1, HAP3, HAP31, HAP41, HAP42, HBR2, HCH1, HEM14, HEM3,
HEM4, HGC1, HGT1, HGT12, HGT17, HGT19, HGT2, HGT5, HGT9, HHT1, HMS1, HNT1, HOC1, HOS3, HPD1, HRQ2, HRT2, HSK3, HSM3, HSP12, HSP21, HSP30, HSP31, HSP60, HSP70,
HSP78, HST6, HXT5, HYU1, ICL1, IDP2, IFA14, IFA21, IFA4, IFD6, IFE2, IFG3, IFI3, IFR1, IFR2, IHD2, IMG2, INO1, INO4, IPK1, IRE1, ISA2, ISN1, IST2, ITR1,
JAB1, JEN2, KNS1, KRR1, KSP1, KTR4, LAC1, LAG1, LAP3, LAP41, LEU42, LHP1, LHS1, LPG20, LSP1, LTP1, LYS1, LYS5, LYS9, MAD2, MAF1, MAK32, MAL2, MAM33, MBF1,
MCD4, MCI4, MCR1, MCU1, MDH1, MDM34, MEA1, MED1, MED11, MED14, MED16, MED22, MED5, MED8, MEP1, MET18, MET28, MET8, MGE1, MIM1, MIT1, MLS1, MNN1, MNN11, MNN13,
MNN15, MNN22, MNN23, MNN24, MNN26, MNN4, MNT1, MNT3, MNT4, MODF, MOH1, MON2, MP65, C5_01700W_A, MRF1, MRP20, MRP7, MRPL10, MRPL6, MRT4, MSI3, MSN4, MSS4, MTLA1, MTLALPHA1,
MTLALPHA2, MTR10, MTW1, MVB12, NAP1, NAT4, NBP2, NCE4, NCP1, NCR1, NIF3, NMT1, NPL4, NTH1, NUO1, NUO2, NUP84, OCA1, OCH1, OFD1, OFR1, OPI3, ORF298, OSM1, OSM2,
OST1, OXR1, OYE22, OYE32, PAD1, PCD1, PCK1, PCT1, PDK2, PET100, PEX1, PEX11, PEX12, PEX14, PEX17, PEX22, PEX6, PEX8, PFK26, PGA1, PGA13, PGA26, PGM2, PHB2, PHHB,
PHO114, PHO23, PLB3, PLC1, PLC2, PMC1, PMM1, PNC1, PNG2, POL30, POT1, POX1-3, PPR1, PPT1, PPZ1, PR26, PRA1, PRB1, PRC2, PRC3, PRE10, PRE3, PRE6, PRE8, PRE9,
PRM9, PRN2, PRO2, PRP39, PRP45, PRS, PSA2, PSD2, PSF1, PSF2, PSF3, PST1, PST2, PTC4, PTP2, PUP2, PUP3, PUT1, PUT2, PXA1, PXA2, PXP2, QCR7, RAD59, RAD9,
RAM1, RAS1, RAV2, RAX2, RBD1, RBK1, RBP1, RFC3, RCY1, RDI1, REX2, RGS2, RGT1, RHB1, RHD1, RIB3, RIB4, RIC1, RIM11, RIM15, RIM20, RME1, RNH1, RNR22, ROB1,
ROT1, RPB11, RPB4, RPC19, RPD3, RPL11, RPL20B, RPL35, RPL7, RPM2, RPN1, RPN4, RPN6, RPS23A, RPS3, RPT4, RPT6, RRD1, RRP8, RTA4, RTF1, RTG1, RVS162, SAC1, SAL6,
SAM37, SAM50, SAM51, SAR1, SBA1, SBP1, SCL1, SCP1, SCT2, SDS22, SEC14, SEC18, SEC2, SEC22, SEC27, SEC5, SEC72, SEC9, SEF2, SEN15, SET3, SFC1, SFH5, SGA1, SHA3,
SHE9, SHM2, SIP5, SIS1, SKP1, SLC1, SLD1, SMC2, SMD2, SMI1, SNF4, SNL1, SNP3, SNT1, SNU114, SNX4, SNZ1, SOD4, SOU1, SPC19, SPC2, SPC3, SPE2, SPO1, SPO72,
SRB8, SRR1, SSH1, SSN8, SSO2, SSU72, SSU81, STP4, STT4, SUI1, SUT1, SVF1, SWD3, TAF14, TAF19, TBP1, TEA1, TEP1, TERT, TFB3, TFC4, TFS1, TGL99, THI13, TIF5,
TIM12, TIM17, TIP20, TLG2, TOA2, TOM22, TOM70, TPD3, TPK1, TPK2, TPM2, TPO3, TPS1, TPS2, TRM12, TRP99, TRR1, TRS33, TRX1, TRX2, TRY4, TSC11, TTR1, TVP18, TYE7,
UAP1, UBC4, UBC8, UBI4, UBP1, UBP6, UCF1, UGA2, UGA3, UGP1, ULP2, URA5, UTR2, VAC8, VMA10, VMA13, VMA22, VMA4, VMA5, VMA8, VPH1, VPS15, VPS20, VPS22, VPS24,
VPS36, VPS51, VRG4, VTI1, WSC1, XKS1, XOG1, XYL2, YAK1, YCF1, YDC1, YHB1, YHB5, YIM1, YKE2, YKT6, YMX6, YPT31, YPT52, YPT72, YRB1, YSA1, YTH1, ZCF13, ZCF14,
ZCF31, ZCF39, ZCF4, ZCF5, ZCF8, ZFU2, ZWF1
